Mir382 (MGI:MGI:3619392)
GO-CAM causal activity model. Organism: Mus musculus.

Annotated activities:
- Mir382 acts causally upstream of or within cellular response to phenylalanine [expression pattern: PMID 26822703]
- Mir382 acts causally upstream of or within cellular response to amino acid stimulus (occurs in liver) [direct assay: PMID 20548288]
- Mir382 acts causally upstream of or within cellular response to leukemia inhibitory factor [expression pattern: PMID 20439489]
- Mir382 acts causally upstream of or within regulation of SMAD protein signal transduction [direct assay: PMID 23390484]
- Mir382 acts causally upstream of or within long-term synaptic potentiation [expression pattern: PMID 25858512]